SRF (Homo sapiens): relations recorded in Comparative Toxicogenomics Database
Gene-to-gene relations here were derived automatically, often by joining two papers through a shared chemical. They need not mean that one gene acts on the other.

SRF controls expression of NOS2.
SRF has its expression controlled by TGFB1.
SRF is affected by (-)-anisomycin [PMID 12660819]; 17beta-estradiol [PMID 31614463]; 2,2',4,4',5,5'-hexachlorobiphenyl [PMID 23146750]; 2-methylcholine [PMID 21179406]; 3-Nitrobenzanthrone [PMID 34036453]; 8-(4-chlorophenylthio)-cGMP [PMID 23195829]; 8-bromo-3',5'-cyclic GMP [PMID 23195829]; Arsenic Trioxide [PMID 20458559, 23911876]; Copper [PMID 30911355]; FR900359 [PMID 37730182]; Lactic Acid [PMID 30851411]; Mercury [PMID 16823088]; N(alpha)-methyl-L-tryptophan [PMID 31054353]; Resveratrol [PMID 23557933]; SB 203580 [PMID 12660819, 21712382]; Tetrachlorobisphenol A [PMID 33582643, 36190352]; aflatoxin B1 [PMID 27153756]; aristolochic acid A [PMID 33212167]; benzo[a]pyrene [PMID 20624995, 27901495]; bisphenol A [PMID 31601247]; butanal [PMID 26079696]; cadmium atom [PMID 35301059]; cadmium sulfate [PMID 18654764]; caffeine [PMID 35688186]; chelator [PMID 30911355].
SRF is affected by cobalt dichloride [PMID 18654764]; cyclosporin A [PMID 25562108]; diazinon [PMID 22964155]; endosulfan [PMID 28161397]; gefitinib [PMID 36190352]; hydrogen peroxide [PMID 12419474]; jaspamide [PMID 11502570]; latrunculin B [PMID 11502570]; lead(0) [PMID 28903495]; lead(II) chloride [PMID 18654764]; leflunomide [PMID 28988120]; ozone [PMID 35430440]; sodium arsenite [PMID 12660819]; tert-butyl hydroperoxide [PMID 12419474]; valproic acid [PMID 25979313]; wortmannin [PMID 36190352].